Equation: adenine + H2O + H(+) = hypoxanthine + NH4(+)
Left side:
- adenine: CHEBI:16708; formula C5H5N5, charge 0; SMILES Nc1ncnc2[nH]cnc12
- H2O [water]: CHEBI:15377; formula H2O, charge 0; SMILES O
- H(+) [hydron]: CHEBI:15378; formula H, charge 1; SMILES [H+]
Right side:
- hypoxanthine: CHEBI:17368; formula C5H4N4O, charge 0; SMILES O=c1[nH]cnc2nc[nH]c12
- NH4(+) [ammonium]: CHEBI:28938; formula H4N, charge 1; SMILES [NH4+]
Reaction SMILES (left to right): NC1=C2N=CNC2=NC=N1.[H]O[H].[H+]>>O=C1NC=NC2=C1N/C=N\2.[H][N+]([H])([H])[H]
Status: approved, chemically balanced.

Enzymes curated in Swiss-Prot (223 proteins, 198 organisms):
- Bacillus subtilis (strain 168): yerA (O34909); adeC (P39761; experimental; PMID:8550522)
- Escherichia coli (strain K12): ade (P31441; experimental; PMID:11440125, PMID:12077137)
- Acinetobacter baylyi (strain ATCC 33305 / BD413 / ADP1): ACIAD1245 (Q6FCU0; by sequence model)
- Agrobacterium fabrum (strain C58 / ATCC 33970) (Agrobacterium tumefaciens (strain C58)): ade2 (Q7CUX4; by sequence model); ade1 (Q7CXF0; by sequence model); Atu0136 (Q8UJ05; by sequence model)
- Albidiferax ferrireducens (strain ATCC BAA-621 / DSM 15236 / T118) (Rhodoferax ferrireducens): Rfer_3297 (Q21T97; by sequence model)
- Archaeoglobus fulgidus (strain ATCC 49558 / DSM 4304 / JCM 9628 / NBRC 100126 / VC-16): ade (O29999; by sequence model)
- Aspergillus fumigatus (strain ATCC MYA-4609 / CBS 101355 / FGSC A1100 / Af293) (Neosartorya fumigata): aah1 (Q4X1Q4; by sequence model)
- Aspergillus nidulans (strain FGSC A4 / ATCC 38163 / CBS 112.46 / NRRL 194 / M139) (Emericella nidulans): aah1 (Q8X1T6; by sequence model)
- Aspergillus oryzae (strain ATCC 42149 / RIB 40) (Yellow koji mold): aah1 (Q2TZN9; by sequence model)
- Azotobacter vinelandii (strain DJ / ATCC BAA-1303): Avin_22300 (C1DGB0; by sequence model)
- Bacillus anthracis: BA_3032 (Q6HX62)
- Bacillus cereus (strain ATCC 14579 / DSM 31 / CCUG 7414 / JCM 2152 / NBRC 15305 / NCIMB 9373 / NCTC 2599 / NRRL B-3711): BC_3012 (Q81BX6)
- Bacillus licheniformis (strain ATCC 14580 / DSM 13 / JCM 2505 / CCUG 7422 / NBRC 12200 / NCIMB 9375 / NCTC 10341 / NRRL NRS-1264 / Gibson 46): ade (Q65K51; by sequence model)
- Bacillus pumilus (strain SAFR-032): ade (A8FCR4; by sequence model)
- Bacillus velezensis (strain DSM 23117 / BGSC 10A6 / LMG 26770 / FZB42) (Bacillus amyloliquefaciens subsp. plantarum): ade (A7Z463; by sequence model)
- Bdellovibrio bacteriovorus (strain ATCC 15356 / DSM 50701 / NCIMB 9529 / HD100): ade (Q6MJY0; by sequence model)
- Bordetella avium (strain 197N): BAV0774 (Q2KWR7; by sequence model)
- Bordetella bronchiseptica (strain ATCC BAA-588 / NCTC 13252 / RB50) (Alcaligenes bronchisepticus): BB1254 (Q7WMY6; by sequence model)
- Bordetella parapertussis (strain 12822 / ATCC BAA-587 / NCTC 13253): BPP1038 (Q7WBG5; by sequence model)
- Borreliella afzelii (strain PKo) (Borrelia afzelii): ade (Q0SLI9; by sequence model)
- Borreliella burgdorferi (strain ATCC 35210 / DSM 4680 / CIP 102532 / B31) (Borrelia burgdorferi): ade (O50821; by sequence model)
- Bradyrhizobium diazoefficiens (strain JCM 10833 / BCRC 13528 / IAM 13628 / NBRC 14792 / USDA 110): ade2 (Q89H53; by sequence model); ade1 (Q89QG3; by sequence model)
- Bradyrhizobium sp. (strain BTAi1 / ATCC BAA-1182): ade (A5EGE2; by sequence model)
- Bradyrhizobium sp. (strain ORS 278): ade1 (A4YQV7; by sequence model); ade2 (A4YXM5; by sequence model)
- Brucella abortus (strain 2308): ade (Q2YKR3; by sequence model)
- Brucella abortus biovar 1 (strain 9-941): ade (Q578E4; by sequence model)
- Brucella anthropi (strain ATCC 49188 / DSM 6882 / CCUG 24695 / JCM 21032 / LMG 3331 / NBRC 15819 / NCTC 12168 / Alc 37) (Ochrobactrum anthropi): ade (A6X5D7; by sequence model)
- Brucella melitensis biotype 1 (strain ATCC 23456 / CCUG 17765 / NCTC 10094 / 16M): ade (Q8YCA5; by sequence model)
- Brucella suis biovar 1 (strain 1330): ade (Q8FW12; by sequence model)
- Campylobacter lari (strain RM2100 / D67 / ATCC BAA-1060): Cla_0004 (B9KE87; by sequence model)
- Candida albicans (strain SC5314 / ATCC MYA-2876) (Yeast): AAH1 (Q59ZB1; by sequence model)
- Candida glabrata (strain ATCC 2001 / BCRC 20586 / JCM 3761 / NBRC 0622 / NRRL Y-65 / CBS 138) (Yeast) (Nakaseomyces glabratus): AAH1 (Q6FP78; by sequence model)
- Carboxydothermus hydrogenoformans (strain ATCC BAA-161 / DSM 6008 / Z-2901): ade2 (Q3AE81; by sequence model); ade1 (Q3AE90; by sequence model)
- Caulobacter vibrioides (strain ATCC 19089 / CIP 103742 / CB 15) (Caulobacter crescentus): CC_3180 (Q9A3M3; by sequence model)
- Caulobacter vibrioides (strain NA1000 / CB15N) (Caulobacter crescentus): CCNA_03284 (B8H3Z4; by sequence model)
- Cenarchaeum symbiosum (strain A): ade (A0RZ37; by sequence model)
- Cereibacter sphaeroides (strain ATCC 17023 / DSM 158 / JCM 6121 / CCUG 31486 / LMG 2827 / NBRC 12203 / NCIMB 8253 / ATH 2.4.1.) (Rhodobacter sphaeroides): ade (Q3IZ66; by sequence model)
- Cereibacter sphaeroides (strain ATCC 17025 / ATH 2.4.3) (Rhodobacter sphaeroides): ade (A4WP35; by sequence model)
- Cereibacter sphaeroides (strain ATCC 17029 / ATH 2.4.9) (Rhodobacter sphaeroides): ade (A3PN31; by sequence model)
- Cereibacter sphaeroides (strain KD131 / KCTC 12085) (Rhodobacter sphaeroides): ade (B9KND1; by sequence model)
- Chelativorans sp. (strain BNC1): Meso_3659 (Q11C48; by sequence model); ade (Q11JE6; by sequence model)
- Chlorobium luteolum (strain DSM 273 / BCRC 81028 / 2530) (Pelodictyon luteolum): Plut_1524 (Q3B2Q0; by sequence model)
- Chlorobium phaeobacteroides (strain BS1): Cphamn1_1745 (B3EL75; by sequence model)
- Clostridium acetobutylicum (strain ATCC 824 / DSM 792 / JCM 1419 / IAM 19013 / LMG 5710 / NBRC 13948 / NRRL B-527 / VKM B-1787 / 2291 / W): ade (Q97KN0; by sequence model)
- Clostridium botulinum (strain 657 / Type Ba4): ade (C3KZB6; by sequence model)
- Clostridium botulinum (strain ATCC 19397 / Type A): ade (A7FQU9; by sequence model)
- Clostridium botulinum (strain Alaska E43 / Type E3): ade (B2V525; by sequence model)
- Clostridium botulinum (strain Eklund 17B / Type B): ade (B2TJH6; by sequence model)
- Clostridium botulinum (strain Langeland / NCTC 10281 / Type F): ade (A7GA53; by sequence model)
- Clostridium botulinum (strain Loch Maree / Type A3): ade (B1KTS4; by sequence model)
- Clostridium perfringens (strain 13 / Type A): ade (Q8XKX4; by sequence model)
- Clostridium perfringens (strain ATCC 13124 / DSM 756 / JCM 1290 / NCIMB 6125 / NCTC 8237 / Type A): ade (Q0TR21; by sequence model)
- Crocosphaera subtropica (strain ATCC 51142 / BH68) (Cyanothece sp. (strain ATCC 51142)): cce_0747 (B1WR40; by sequence model)
- Cupriavidus metallidurans (strain ATCC 43123 / DSM 2839 / NBRC 102507 / CH34) (Ralstonia metallidurans): Rmet_0890 (Q1LQ00; by sequence model)
- Cupriavidus necator (strain ATCC 17699 / DSM 428 / KCTC 22496 / NCIMB 10442 / H16 / Stanier 337) (Ralstonia eutropha): H16_A1014 (Q0KCW5; by sequence model)
- Cupriavidus pinatubonensis (strain JMP 134 / LMG 1197) (Cupriavidus necator (strain JMP 134)): Reut_A2428 (Q46YJ3; by sequence model)
- Cupriavidus taiwanensis (strain DSM 17343 / BCRC 17206 / CCUG 44338 / CIP 107171 / LMG 19424 / R1) (Ralstonia taiwanensis (strain LMG 19424)): RALTA_A0998 (B3R3T1; by sequence model)
- Dehalococcoides mccartyi (strain ATCC BAA-2100 / JCM 16839 / KCTC 5957 / BAV1): ade (A5FR71; by sequence model)
- Dehalococcoides mccartyi (strain ATCC BAA-2266 / KCTC 15142 / 195) (Dehalococcoides ethenogenes (strain 195)): ade (Q3Z8C6; by sequence model)
- Dehalococcoides mccartyi (strain CBDB1): ade (Q3ZXH1; by sequence model)
- Deinococcus deserti (strain DSM 17065 / CIP 109153 / LMG 22923 / VCD115): ade (C1CZZ4; by sequence model)
- Deinococcus geothermalis (strain DSM 11300 / CIP 105573 / AG-3a): ade (Q1J1B1; by sequence model)
- Deinococcus radiodurans (strain ATCC 13939 / DSM 20539 / JCM 16871 / CCUG 27074 / LMG 4051 / NBRC 15346 / NCIMB 9279 / VKM B-1422 / R1): ade (Q9RYP0; by sequence model)
- Desulfatibacillum aliphaticivorans: ade (B8FLT9; by sequence model)
- Desulfitobacterium hafniense (strain DSM 10664 / DCB-2): ade (B8FPU4; by sequence model)
- Desulfitobacterium hafniense (strain Y51): ade (Q24R88; by sequence model)
- Desulforamulus reducens (strain ATCC BAA-1160 / DSM 100696 / MI-1) (Desulfotomaculum reducens): ade (A4J872; by sequence model)
- Desulfotalea psychrophila (strain LSv54 / DSM 12343): ade2 (Q6ANH1; by sequence model); ade1 (Q6ANH2; by sequence model)
- Ectopseudomonas mendocina (strain ymp) (Pseudomonas mendocina): Pmen_3706 (A4XYN8; by sequence model)
- Edwardsiella ictaluri (strain 93-146): ade (C5BF52; by sequence model)
- Enterococcus faecalis (strain ATCC 700802 / V583): ade (Q835Z6; by sequence model)
- Escherichia coli (strain 55989 / EAEC): ade (B7L789; by sequence model)
- Escherichia coli (strain ATCC 8739 / DSM 1576 / NBRC 3972 / NCIMB 8545 / WDCM 00012 / Crooks): ade (B1IYS4; by sequence model)
- Escherichia coli (strain K12 / DH10B): ade (B1X998; by sequence model)
- Escherichia coli (strain K12 / MC4100 / BW2952): ade (C4ZXQ7; by sequence model)
- Escherichia coli (strain SE11): ade (B6I3P6; by sequence model)
- Escherichia coli (strain SMS-3-5 / SECEC): ade (B1LKZ0; by sequence model)
- Escherichia coli (strain UTI89 / UPEC): ade (Q1R4R6; by sequence model)
- Escherichia coli O139:H28 (strain E24377A / ETEC): ade (A7ZTM0; by sequence model)
- Escherichia coli O157:H7: ade (Q7A9L5; by sequence model)
- Escherichia coli O157:H7 (strain EC4115 / EHEC): ade (B5YX72; by sequence model)
- Escherichia coli O17:K52:H18 (strain UMN026 / ExPEC): ade (B7NEX9; by sequence model)
- Escherichia coli O1:K1 / APEC: ade (A1AHK5; by sequence model)
- Escherichia coli O45:K1 (strain S88 / ExPEC): ade (B7MFN5; by sequence model)
- Escherichia coli O6:H1 (strain CFT073 / ATCC 700928 / UPEC): ade (Q8FBX7; by sequence model)
- Escherichia coli O6:K15:H31 (strain 536 / UPEC): ade (Q0TB37; by sequence model)
- Escherichia coli O7:K1 (strain IAI39 / ExPEC): ade (B7NQW3; by sequence model)
- Escherichia coli O8 (strain IAI1): ade (B7M4F2; by sequence model)
- Escherichia coli O81 (strain ED1a): ade (B7N1X4; by sequence model)
- Escherichia coli O9:H4 (strain HS): ade (A8A6C8; by sequence model)
- Escherichia fergusonii (strain ATCC 35469 / DSM 13698 / CCUG 18766 / IAM 14443 / JCM 21226 / LMG 7866 / NBRC 102419 / NCTC 12128 / CDC 0568-73): ade (B7LK09; by sequence model)
- Flavobacterium psychrophilum (strain ATCC 49511 / DSM 21280 / CIP 103535 / JIP02/86): ade (A6GYI0; by sequence model)
- Geobacillus kaustophilus (strain HTA426): ade (Q5KY53; by sequence model)
- Geotalea uraniireducens (strain Rf4) (Geobacter uraniireducens): Gura_2399 (A5G460; by sequence model)
- Gibberella zeae (strain ATCC MYA-4620 / CBS 123657 / FGSC 9075 / NRRL 31084 / PH-1) (Wheat head blight fungus) (Fusarium graminearum): AAH1 (Q4IMJ1; by sequence model)
- Gillisella ampelina (strain ATCC BAA-846 / DSM 112012 / S4) (Agrobacterium vitis): Avi_0230 (B9JYP8; by sequence model)
- Gluconobacter oxydans (strain 621H) (Gluconobacter suboxydans): ade (Q5FQ87; by sequence model)
- Hahella chejuensis (strain KCTC 2396): HCH_01503 (Q2SLW3; by sequence model)
- Halalkalibacterium halodurans (strain ATCC BAA-125 / DSM 18197 / FERM 7344 / JCM 9153 / C-125) (Bacillus halodurans): ade (Q9KF46; by sequence model); BH0637 (Q9KF49)
- Jannaschia sp. (strain CCS1): ade2 (Q28MB2; by sequence model); ade1 (Q28VK7; by sequence model)
- Klebsiella pneumoniae subsp. pneumoniae (strain ATCC 700721 / MGH 78578): ade (A6TBK1; by sequence model)
- Klebsiella variicola (strain 342) (Klebsiella pneumoniae): ade (B5XP95; by sequence model)
- Kluyveromyces lactis (strain ATCC 8585 / CBS 2359 / DSM 70799 / NBRC 1267 / NRRL Y-1140 / WM37) (Yeast) (Candida sphaerica): AAH1 (Q6CM42; by sequence model)
- Kosmotoga olearia (strain ATCC BAA-1733 / DSM 21960 / TBF 19.5.1): ade (C5CI63; by sequence model)
- Lactiplantibacillus plantarum (strain ATCC BAA-793 / NCIMB 8826 / WCFS1) (Lactobacillus plantarum): ade (Q88SR1; by sequence model)
- Lactobacillus delbrueckii subsp. bulgaricus (strain ATCC 11842 / DSM 20081 / BCRC 10696 / JCM 1002 / NBRC 13953 / NCIMB 11778 / NCTC 12712 / WDCM 00102 / Lb 14): ade (Q1G825; by sequence model)
- Latilactobacillus sakei subsp. sakei (strain 23K) (Lactobacillus sakei subsp. sakei): ade2 (Q38V07; by sequence model); ade1 (Q38ZJ0; by sequence model)
- Leuconostoc citreum (strain KM20): ade (B1MY57; by sequence model)
- Leuconostoc mesenteroides subsp. mesenteroides (strain ATCC 8293 / DSM 20343 / BCRC 11652 / CCM 1803 / JCM 6124 / NCDO 523 / NBRC 100496 / NCIMB 8023 / NCTC 12954 / NRRL B-1118 / 37Y): ade (Q03YC9; by sequence model)
- Ligilactobacillus salivarius (strain UCC118) (Lactobacillus salivarius): ade (Q1WTM3; by sequence model)
- Listeria innocua serovar 6a (strain ATCC BAA-680 / CLIP 11262): ade (Q92AR6; by sequence model)
- Listeria monocytogenes serotype 4b (strain F2365): ade (Q71YS6; by sequence model)
- Listeria monocytogenes serovar 1/2a (strain ATCC BAA-679 / EGD-e): ade (Q8Y6E5; by sequence model)
- Listeria welshimeri serovar 6b (strain ATCC 35897 / DSM 20650 / CCUG 15529 / CIP 8149 / NCTC 11857 / SLCC 5334 / V8): ade (A0AJJ5; by sequence model)
- Lysinibacillus sphaericus (strain C3-41): ade (B1HR71; by sequence model)
- Marinomonas sp. (strain MWYL1): Mmwyl1_1922 (A6VWL7; by sequence model)
- Mesorhizobium japonicum (strain LMG 29417 / CECT 9101 / MAFF 303099) (Mesorhizobium loti (strain MAFF 303099)): mll3163 (Q98GV2; by sequence model); ade (Q98NF9; by sequence model)
- Methanobrevibacter smithii (strain ATCC 35061 / DSM 861 / OCM 144 / PS): ade (A5ULK1; by sequence model)
- Methanocaldococcus jannaschii (strain ATCC 43067 / DSM 2661 / JAL-1 / JCM 10045 / NBRC 100440) (Methanococcus jannaschii): ade (Q58854; by sequence model)
- Methanococcoides burtonii (strain DSM 6242 / NBRC 107633 / OCM 468 / ACE-M): ade (Q12XX8; by sequence model)
- Methanococcus aeolicus (strain ATCC BAA-1280 / DSM 17508 / OCM 812 / Nankai-3): ade (A6UVJ0; by sequence model)
- Methanoculleus marisnigri (strain ATCC 35101 / DSM 1498 / JR1): ade (A3CVR8; by sequence model)
- Methanopyrus kandleri (strain AV19 / DSM 6324 / JCM 9639 / NBRC 100938): ade (Q8TX47; by sequence model)
- Methanoregula boonei (strain DSM 21154 / JCM 14090 / 6A8): ade (A7I8N1; by sequence model)
- Methanosarcina acetivorans (strain ATCC 35395 / DSM 2834 / JCM 12185 / C2A): ade (Q8TNH5; by sequence model)
- Methanosarcina barkeri (strain Fusaro / DSM 804): ade (Q466H2; by sequence model)
- Methanosarcina mazei (strain ATCC BAA-159 / DSM 3647 / Goe1 / Go1 / JCM 11833 / OCM 88) (Methanosarcina frisia): ade (Q8PT13; by sequence model)
- Methanosphaera stadtmanae (strain ATCC 43021 / DSM 3091 / JCM 11832 / MCB-3): ade (Q2NER8; by sequence model)
- Methanothermobacter thermautotrophicus (strain ATCC 29096 / DSM 1053 / JCM 10044 / NBRC 100330 / Delta H) (Methanobacterium thermoautotrophicum): ade (O26952; by sequence model)
- Methanothrix thermoacetophila (strain DSM 6194 / JCM 14653 / NBRC 101360 / PT) (Methanosaeta thermophila): ade (A0B6I9; by sequence model)
- Methylobacterium nodulans (strain LMG 21967 / CNCM I-2342 / ORS 2060): ade (B8IB34; by sequence model)
- Methylobacterium sp. (strain 4-46): ade (B0UDG6; by sequence model)
- Moorella thermoacetica (strain ATCC 39073 / JCM 9320): ade (Q2RL95; by sequence model)
- Nitratidesulfovibrio vulgaris (strain ATCC 29579 / DSM 644 / CCUG 34227 / NCIMB 8303 / VKM B-1760 / Hildenborough) (Desulfovibrio vulgaris): ade (Q72EX7; by sequence model)
- Nitratidesulfovibrio vulgaris (strain DP4) (Desulfovibrio vulgaris): ade (A1VGE5; by sequence model)
- Oceanobacillus iheyensis (strain DSM 14371 / CIP 107618 / JCM 11309 / KCTC 3954 / HTE831): ade (Q8CUS7; by sequence model); OB0751 (Q8ES91)
- Oenococcus oeni (strain ATCC BAA-331 / PSU-1): ade2 (Q04DZ9; by sequence model); ade1 (Q04HC1; by sequence model)
- Oleidesulfovibrio alaskensis (strain ATCC BAA-1058 / DSM 17464 / G20) (Desulfovibrio alaskensis): ade (Q317F9; by sequence model)
- Parabacteroides distasonis (strain ATCC 8503 / DSM 20701 / CIP 104284 / JCM 5825 / NCTC 11152): ade (A6LG60; by sequence model)
- Paraburkholderia phytofirmans (strain DSM 17436 / LMG 22146 / PsJN) (Burkholderia phytofirmans): Bphyt_3044 (B2T672; by sequence model)
- Paraburkholderia xenovorans (strain LB400): Bxeno_A3461 (Q13V90; by sequence model)
- Paracoccus denitrificans (strain Pd 1222): ade (A1B5X6; by sequence model)
- Petrotoga mobilis (strain DSM 10674 / SJ95): ade (A9BIU9; by sequence model)
- Picrophilus torridus (strain ATCC 700027 / DSM 9790 / JCM 10055 / NBRC 100828 / KAW 2/3): PTO1085 (Q6L032)
- Pseudomonas aeruginosa (strain ATCC 15692 / DSM 22644 / CIP 104116 / JCM 14847 / LMG 12228 / 1C / PRS 101 / PAO1): PA0148 (Q9I6Y4; by sequence model)
- Pseudomonas aeruginosa (strain LESB58): PLES_01491 (B7V265; by sequence model)
- Pseudomonas aeruginosa (strain UCBPP-PA14): PA14_01830 (Q02UT0; by sequence model)
- Pseudomonas entomophila (strain DSM 28517 / CCUG 61470 / CECT 7985 / L48): PSEEN0674 (Q1IFE4; by sequence model)
- Pseudomonas fluorescens (strain ATCC BAA-477 / NRRL B-23932 / Pf-5): PFL_0719 (Q4KIS2; by sequence model)
- Pseudomonas fluorescens (strain Pf0-1): Pfl01_0671 (Q3KIJ1; by sequence model)
- Pseudomonas fluorescens (strain SBW25): PFLU_0667 (C3K8W2; by sequence model)
- Pseudomonas paraeruginosa (strain DSM 24068 / PA7) (Pseudomonas aeruginosa (strain PA7)): PSPA7_0226 (A6UXT7; by sequence model)
- Pseudomonas putida (strain ATCC 47054 / DSM 6125 / CFBP 8728 / NCIMB 11950 / KT2440): PP_0591 (Q88QA3; by sequence model)
- Pseudomonas putida (strain GB-1): PputGB1_0636 (B0KLE3; by sequence model)
- Pseudomonas putida (strain W619): PputW619_4572 (B1JFB0; by sequence model)
- Pseudomonas savastanoi pv. phaseolicola (strain 1448A / Race 6) (Pseudomonas syringae pv. phaseolicola (strain 1448A / Race 6)): PSPPH_4636 (Q48D01; by sequence model)
- Pseudomonas syringae pv. syringae (strain B728a): Psyr_0661 (Q4ZYP1; by sequence model)
- Pseudomonas syringae pv. tomato (strain ATCC BAA-871 / DC3000): PSPTO_0757 (Q889J2; by sequence model)
- Psychrobacter cryohalolentis (strain ATCC BAA-1226 / DSM 17306 / VKM B-2378 / K5): Pcryo_0456 (Q1QDL4; by sequence model)
- Ralstonia nicotianae (strain ATCC BAA-1114 / GMI1000) (Ralstonia solanacearum): RSc2098 (Q8XXL5; by sequence model)
- Ralstonia pickettii (strain 12J): Rpic_2249 (B2U7U6; by sequence model)
- Rhizobium etli (strain ATCC 51251 / DSM 11541 / JCM 21823 / NBRC 15573 / CFN 42): ade2 (Q2K4Q9; by sequence model); ade1 (Q2K5M6; by sequence model); RHE_CH00197 (Q2KDR5; by sequence model)
- Rhizobium etli (strain CIAT 652): RHECIAT_CH0000242 (B3PXN1; by sequence model)
- Rhizobium johnstonii (strain DSM 114642 / LMG 32736 / 3841) (Rhizobium leguminosarum bv. viciae): ade3 (Q1M901; by sequence model); ade2 (Q1MCF8; by sequence model); ade1 (Q1MDE8; by sequence model); RL0206 (Q1MMV7; by sequence model)
- Rhizobium leguminosarum bv. trifolii (strain WSM2304): Rleg2_4180 (B5ZXI3; by sequence model)
- Rhizobium meliloti (strain 1021) (Ensifer meliloti) (Sinorhizobium meliloti): ade1 (Q92N33; by sequence model); R00132 (Q92T48; by sequence model); ade2 (Q92VC6; by sequence model); ade4 (Q92YE0; by sequence model); ade3 (Q92YE2; by sequence model)
- Rhizobium rhizogenes (strain K84 / ATCC BAA-868) (Agrobacterium radiobacter): Arad_0352 (B9J6V8; by sequence model)
- Rhodopseudomonas palustris (strain BisB18): RPC_4230 (Q20YN2; by sequence model)
- Rhodospirillum rubrum (strain ATCC 11170 / ATH 1.1.1 / DSM 467 / LMG 4362 / NCIMB 8255 / S1): Rru_A0766 (Q2RWC5; by sequence model)
- Roseobacter denitrificans (strain ATCC 33942 / OCh 114) (Erythrobacter sp. (strain OCh 114)) (Roseobacter denitrificans): ade (Q16CI8; by sequence model)
- Rubrobacter xylanophilus (strain DSM 9941 / JCM 11954 / NBRC 16129 / PRD-1): ade (Q1AZ25; by sequence model)
- Ruegeria pomeroyi (strain ATCC 700808 / DSM 15171 / DSS-3) (Silicibacter pomeroyi): ade (Q5LM18; by sequence model)
- Ruegeria sp. (strain TM1040) (Silicibacter sp.): ade (Q1GCT5; by sequence model)
- Saccharomyces cerevisiae (strain ATCC 204508 / S288c) (Baker's yeast): AAH1 (P53909; by sequence model)
- Salinibacter ruber (strain DSM 13855 / M31): ade (Q2S006; by sequence model)
- Schizosaccharomyces pombe (strain 972 / ATCC 24843) (Fission yeast): dea2 (Q9P6I7; by sequence model)
- Serratia proteamaculans (strain 568): ade (A8GAT0; by sequence model)
- Shewanella halifaxensis (strain HAW-EB4): ade (B0TMM7; by sequence model)
- Shigella boydii serotype 4 (strain Sb227): ade (Q31US8; by sequence model)
- Shigella dysenteriae serotype 1 (strain Sd197): ade (Q329F0; by sequence model)
- Shigella flexneri: ade (Q7BZ90; by sequence model)
- Shigella flexneri serotype 5b (strain 8401): ade (Q0SYL1; by sequence model)
- Shigella sonnei (strain Ss046): ade (Q3YWE3; by sequence model)
- Shouchella clausii (strain KSM-K16) (Alkalihalobacillus clausii): ade2 (Q5WD17; by sequence model); ade1 (Q5WJ39; by sequence model)
- Sinorhizobium fredii (strain NBRC 101917 / NGR234): NGR_c34590 (C3MBH4; by sequence model); ade (C3MG57; by sequence model)
- Sinorhizobium medicae (strain WSM419) (Ensifer medicae): Smed_3344 (A6UET5; by sequence model)
- Sphingopyxis alaskensis (strain DSM 13593 / LMG 18877 / RB2256) (Sphingomonas alaskensis): Sala_2009 (Q1GRK2; by sequence model)
- Staphylothermus marinus (strain ATCC 43588 / DSM 3639 / JCM 9404 / F1): ade (A3DLI4; by sequence model)
- Streptomyces coelicolor (strain ATCC BAA-471 / A3(2) / M145): SCO2546 (Q9RDE5; by sequence model)
- Stutzerimonas stutzeri (strain A1501) (Pseudomonas stutzeri): PST_3608 (A4VQI5; by sequence model)
- Sulfurovum sp. (strain NBC37-1): ade (A6Q8K5; by sequence model)
- Syntrophobacter fumaroxidans (strain DSM 10017 / MPOB): ade (A0LFB5; by sequence model)
- Thermosipho africanus (strain TCF52B): ade (B7IEM2; by sequence model)
- Thermosipho melanesiensis (strain DSM 12029 / CIP 104789 / BI429): ade (A6LNR9; by sequence model)
- Trichlorobacter lovleyi (strain ATCC BAA-1151 / DSM 17278 / SZ) (Geobacter lovleyi): Glov_1001 (B3E600; by sequence model)
- Vibrio parahaemolyticus serotype O3:K6 (strain RIMD 2210633): VPA1292 (Q87GM3; by sequence model)
- Wolinella succinogenes (strain ATCC 29543 / DSM 1740 / CCUG 13145 / JCM 31913 / LMG 7466 / NCTC 11488 / FDC 602W) (Vibrio succinogenes): WS0737 (Q7M9R5; by sequence model)
- Zymomonas mobilis subsp. mobilis (strain ATCC 31821 / ZM4 / CP4): ZMO0971 (Q5NNW5; by sequence model)

Literature: PMID:21247091, PMID:21998098, PMID:12077137, PMID:11440125

Enzyme classification: EC 3.5.4.2, adenine deaminase
Gene Ontology function: GO:0000034 adenine deaminase activity
Cross-references: EcoCyc ADENINE-DEAMINASE-RXN; MetaCyc ADENINE-DEAMINASE-RXN; KEGG R01244
Rhea entry RHEA:23688.
